Organism: Homo sapiens
Assembly: Heterooctamer

Components:
- RBX1 (E3 ubiquitin-protein ligase RBX1, UniProt P62877), 2 copies
- SKP1 (S-phase kinase-associated protein 1, UniProt P63208), 2 copies
- CUL1 (Cullin-1, UniProt Q13616), 2 copies
- FBXW7 (F-box/WD repeat-containing protein 7, UniProt Q969H0), 2 copies

EC: 2.3.2.27
PDB structures: 2OVP, 1LDJ
Evidence: biological system reconstruction evidence based on inference from background scientific knowledge used in manual assertion (ECO:0005547)
References: PMID 24298052, PMID 17298674, PMID 38008853, PMID 15520277, PMID 34445249, PMID 36395886

Complex: SCF E3 ubiquitin ligase complex, FBXW7 variant
Complex Portal accession: CPX-7763
Also called: SCF E3 ubiquitin ligase complex, FBXW7 variant; SCF-FBXW7 complex; CRL1-FBXW7 complex

E3 ubiquitin ligase which catalyzes the transfer of ubiquitin from an E2 enzyme to a substrate bound to a substrate receptor by promoting the formation of an isopeptide bond between the Ub carboxy-terminus and specific lysine side chains on the substrate. SCF-FBXW7 target proteins include WDR5 (P61964), a member of numerous histone-lysine N-methyltransferase complexes, thus promoting mitotic cell death and preventing mitotic slippage, escape from the spindle assembly checkpoint-induced mitotic arrest. The complex ubiquitinates the MYC (P01106) transcription factor when it is phosphorylated at Thr-73 and Ser-77.

Properties: The cullin protein (CUL1) acts as an assembly factor that provides a scaffold for assembly of a RING box-domain protein (RBX1), the adaptor protein (SKP1) and a substrate receptor. CUL1 consists of an N-terminal helical region that adopts a long stalk-like structure and binds the SKP1-F box protein, and a C-terminal globular domain that binds RBX1. CUL1 binds the SKP1-F box protein complex through the N-terminal portion of its first cullin repeat interacting with both SKP1 and the F-box motif. FBXW7 acts as a dimer, enabling the simultaneous engagement of two separate phosphodegrons.and influencing its stability in a manner involving cullin-RING ubiquitin ligase 1-mediated autoubiquitylation.

Gene Ontology: SCF ubiquitin ligase complex (GO:0019005); SCF-dependent proteasomal ubiquitin-dependent protein catabolic process (GO:0031146); ubiquitin binding (GO:0043130); ubiquitin protein ligase activity (GO:0061630); regulation of mitotic cell cycle (GO:0007346)